MNXR114660: reaction in the MetaNetX namespace

Reaction: 3,4-Dihydro-2-methylene-3-oxo-2H-1,4-benzoxazine-5-carboxylate = 3,4-Dihydro-7-hydroxy-2-methylene-3-oxo-2H-1,4-benzoxazine-5-carboxylate
Not balanced or not checked.
Compounds:
- 3,4-Dihydro-2-methylene-3-oxo-2H-1,4-benzoxazine-5-carboxylate (MNXM164194; chebi:182401), C10H7NO4, charge 0, SMILES C=C1OC2=C(NC1=O)C(C(=O)O)=CC=C2
- 3,4-Dihydro-7-hydroxy-2-methylene-3-oxo-2H-1,4-benzoxazine-5-carboxylate (MNXM164195; chebi:189753), C10H7NO5, charge 0, SMILES C=C1OC2=C(NC1=O)C(C(=O)O)=CC(O)=C2
EC numbers: 1.14.-.-

The same reaction in each source database:
- KEGG R11363: 3,4-Dihydro-2-methylene-3-oxo-2H-1,4-benzoxazine-5-carboxylate <=> 3,4-Dihydro-7-hydroxy-2-methylene-3-oxo-2H-1,4-benzoxazine-5-carboxylate
